Ortholog: troponin I, fast skeletal muscle
KEGG ortholog K12043
Symbol: TNNI2

## Pathways
* Motor proteins (map04814)
* Cytoskeleton in muscle cells (map04820)

## Diseases
* Distal arthrogryposis (H00811)

## Functional classification
* KEGG Orthology (KO) > Brite Hierarchies > Protein families: signaling and cellular processes > Cytoskeleton proteins
* Cytoskeleton proteins > Eukaryotic cytoskeleton proteins > Actin filaments / Microfilaments > Actin-binding proteins > Troponins

## Genes in model organisms
* Homo sapiens (human): TNNI2
* Mus musculus (house mouse): Tnni2
* Rattus norvegicus (rat): Tnni2
* Danio rerio (zebrafish): tnni2a.2, tnni2a.3, tnni2b.2, tnni2a.1, tnni2a.4, tnni2b.1

## Cross-references
* GO: 0030172 0031014

## References
* Jiang M et al. A novel deletion in TNNI2 causes distal arthrogryposis in a large Chinese family with marked variability of expression. Hum Genet 120:238-42 (2006) doi:10.1007/s00439-006-0183-4
